# HDG8, homeobox-leucine zipper protein HDG8 (Arabidopsis thaliana)

Lipid-related gene in the LIPID MAPS Proteome Database (LMP010483). Gene ID 821305. UniProt Q9M9P4.

Synonyms: homeodomain GLABROUS 8; T17B22.5; T17B22_5
Alternate names: homeobox-leucine zipper protein HDG8
Summary: Encodes a homeobox-leucine zipper family protein belonging to the HD-ZIP IV family.
Function: Probable transcription factor. {ECO:0000250}.
Similarity: Belongs to the HD-ZIP homeobox family. Class IV subfamily. {ECO:0000305}.
Similarity: Contains 1 homeobox DNA-binding domain. {ECO:0000255 PROSITE-ProRule:PRU00108}.
Similarity: Contains 1 START domain. {ECO:0000255 PROSITE- ProRule:PRU00197}.
Subcellular Location: Nucleus {ECO:0000305}.
Tissue Specificity: Expressed in the embryo at early stage and in the endosperm. {ECO:0000269 PubMed:16778018}.
GO function: DNA binding (IEA); lipid binding (IEA); sequence-specific DNA binding transcription factor activity (ISS)
GO process: transcription, DNA-templated (IEA)
GO component: nucleus (IEA)
Domains: Homeobox domain; Homeodomain-like; START-like domain; START_lipid-bd_dom